Organism: Homo sapiens

Components:
- PPP4C (Serine/threonine-protein phosphatase 4 catalytic subunit, UniProt P60510)
- PPP4R3A (Serine/threonine-protein phosphatase 4 regulatory subunit 3A, UniProt Q6IN85)
- PPP4R2 (Serine/threonine-protein phosphatase 4 regulatory subunit 2, UniProt Q9NY27)

EC: 3.1.3.16
Rhea reactions: RHEA:20629, RHEA:47004
Evidence: physical interaction evidence used in manual assertion (ECO:0000353); intact:EBI-2638714
References: PMID 18614045, PMID 16085932

Complex: PPP4C-PPP4R2-PPP4R3A protein phosphatase 4 complex
Complex Portal accession: CPX-1843
Also called: PPP4C-PPP4R2-PPP4R3A PP4 complex

PP2A-type phosphatase implicated in a variety of critical biological processes. Specifically dephosphorylates H2AFX phosphorylated on 'Ser-140' (gamma-H2AFX) generated during DNA replication and required for DNA DSB repair.

Gene Ontology: protein phosphatase 4 complex (GO:0030289); phosphoprotein phosphatase activity (GO:0004721)